Ubiquitin E3 ligase (AHR, ARNT, DDB1, TBL3, CUL4B, RBX1)

Organism: Homo sapiens

Subunits:
Aryl hydrocarbon receptor (AHR, UniProt P35869). Ligand-activated transcriptional activator. Binds to the XRE promoter region of genes it activates. Activates the expression of multiple phase I and II xenobiotic chemical metabolizing enzyme genes (such as the CYP1A1 gene). Mediates biochemical and toxic effects of halogenated aromatic hydrocarbons. Involved in cell-cycle regulation. Likely to play an important role in the development and maturation of many tissues. Regulates the circadian clock by inhibiting the basal and circadian expression of the core circadian component PER1. Inhibits PER1 by repressing the CLOCK-ARNTL/BMAL1 heterodimer mediated transcriptional activation of PER1.
Aryl hydrocarbon receptor nuclear translocator (ARNT, UniProt P27540). Required for activity of the Ah (dioxin) receptor. This protein is required for the ligand-binding subunit to translocate from the cytosol to the nucleus after ligand binding. The complex then initiates transcription of genes involved in the activation of PAH procarcinogens. The heterodimer with HIF1A or EPAS1/HIF2A functions as a transcriptional regulator of the adaptive response to hypoxia.
Cullin-4B (CUL4B, UniProt Q13620). Core component of multiple cullin-RING-based E3 ubiquitin-protein ligase complexes which mediate the ubiquitination and subsequent proteasomal degradation of target proteins. The functional specificity of the E3 ubiquitin-protein ligase complex depends on the variable substrate recognition subunit. CUL4B may act within the complex as a scaffold protein, contributing to catalysis through positioning of the substrate and the ubiquitin-conjugating enzyme. Plays a role as part of the E3 ubiquitin-protein ligase complex in polyubiquitination of CDT1, histone H2A, histone H3 and histone H4 in response to radiation-induced DNA damage. Targeted to UV damaged chromatin by DDB2 and may be important for DNA repair and DNA replication. Required for ubiquitination of cyclin E, and consequently, normal G1 cell cycle progression. Regulates the mammalian target-of-rapamycin (mTOR) pathway involved in control of cell growth, size and metabolism. Specific CUL4B regulation of the mTORC1-mediated pathway is dependent upon 26S proteasome function and requires interaction between CUL4B and MLST8.
DNA damage-binding protein 1 (DDB1, UniProt Q16531). Required for DNA repair. Binds to DDB2 to form the UV- damaged DNA-binding protein complex (the UV-DDB complex). The UV- DDB complex may recognize UV-induced DNA damage and recruit proteins of the nucleotide excision repair pathway (the NER pathway) to initiate DNA repair. The UV-DDB complex preferentially binds to cyclobutane pyrimidine dimers (CPD), 6-4 photoproducts (6-4 PP), apurinic sites and short mismatches. Also appears to function as a component of numerous distinct DCX (DDB1-CUL4-X-box) E3 ubiquitin-protein ligase complexes which mediate the ubiquitination and subsequent proteasomal degradation of target proteins. The functional specificity of the DCX E3 ubiquitin- protein ligase complex is determined by the variable substrate recognition component recruited by DDB1. DCX(DDB2) (also known as DDB1-CUL4-ROC1, CUL4-DDB-ROC1 and CUL4-DDB-RBX1) may ubiquitinate histone H2A, histone H3 and histone H4 at sites of UV-induced DNA damage. The ubiquitination of histones may facilitate their removal from the nucleosome and promote subsequent DNA repair. DCX(DDB2) also ubiquitinates XPC, which may enhance DNA-binding by XPC and promote NER. DCX(DTL) plays a role in PCNA-dependent polyubiquitination of CDT1 and MDM2-dependent ubiquitination of TP53 in response to radiation-induced DNA damage and during DNA replication. DCX(ERCC8) (the CSA complex) plays a role in transcription-coupled repair (TCR). May also play a role in ubiquitination of CDKN1B/p27kip when associated with CUL4 and SKP2
E3 ubiquitin-protein ligase RBX1 (RBX1, UniProt P62877), EC 6.3.2.-. E3 ubiquitin ligase component of multiple cullin-RING-based E3 ubiquitin-protein ligase complexes which mediate the ubiquitination and subsequent proteasomal degradation of target proteins, including proteins involved in cell cycle progression, signal transduction, transcription and transcription-coupled nucleotide excision repair. The functional specificity of the E3 ubiquitin-protein ligase complexes depends on the variable substrate recognition components. As a component of the CSA complex promotes the ubiquitination of ERCC6 resulting in proteasomal degradation. Through the RING-type zinc finger, seems to recruit the E2 ubiquitination enzyme, like CDC34, to the complex and brings it into close proximity to the substrate. Probably also stimulates CDC34 autoubiquitination. May be required for histone H3 and histone H4 ubiquitination in response to ultraviolet and for subsequent DNA repair. Promotes the neddylation of CUL1, CUL2, CUL4 and CUL4 via its interaction with UBE2M. Involved in the ubiquitination of KEAP1, ENC1 and KLHL41. In concert with ATF2 and CUL3, promotes degradation of KAT5 thereby attenuating its ability to acetylate and activate ATM.
Transducin beta-like protein 3 (TBL3, UniProt Q12788)